SynGO synapse annotation of Sh3gl2
GO-CAM causal activity model. Organism: Rattus norvegicus.
Rationale: Fig.2: "Endophilin 2, 3 and Arc Localize to Post-synaptic Sites with GluR1 in Hippocampal Neurons" - " Consistent with previous reports (Gad et al., 2000; Ringstad et al., 1999), endophilin 1 immunogold EM shows prominent localization to presynaptic vesicles (Figure 2A).". Experimental description: - Species of neurons not stated in the paper, but traced back to PMID:861729: "Rat hippocampal neurons in dispersed cell culture"

Annotated activities:
1. activity of Sh3gl2 [electron microscopy, immunodetection assay: PMID 17088211]
   occurs in: synaptic vesicle membrane (part of glutamatergic synapse (part of hippocampal formation)) [PMID 17088211]

Gene products: Sh3gl2